MNXR186092: reaction in the MetaNetX namespace

Reaction: a tetrahydrofolate (MNXM13027) + (+)-sesamin monocatechol (MNXM169452) = (+)-sesamin dicatechol (MNXM169451)
Not balanced or not checked.
Compounds:
- a tetrahydrofolate (MNXM13027; metacycM:THF-GLU-N), C19H21N7O5*, charge -1, SMILES [*]C(=O)CC[C@H](NC(=O)C1=CC=C(NC[C@H]2CNC3=C(N2)C(=O)NC(N)=N3)C=C1)C(=O)[O-]
- (+)-sesamin monocatechol (MNXM169452; chebi:136542), C19H18O6, charge 0, SMILES OC1=CC=C([C@H]2OC[C@H]3[C@@H]2CO[C@@H]3C2=CC=C3OCOC3=C2)C=C1O
- (+)-sesamin dicatechol (MNXM169451; chebi:136543), C18H18O6, charge 0, SMILES OC1=CC=C([C@H]2OC[C@H]3[C@@H]2CO[C@@H]3C2=CC=C(O)C(O)=C2)C=C1O

The same reaction in each source database:
- ModelSEED rxn45079: THF-GLU-N + (+)-demethylpiperitol = (+)-didemethylpinoresinol
